Enzyme: pim3
Organism: Xenopus laevis
Source: iPTMnet
Note: the organism is that of the substrates

Substrates (phosphorylation sites) (1):
- pim3.S (Pim-3 proto-oncogene, serine/threonine kinase S homeolog): S190 (UniProt); S4 (UniProt); T205 (UniProt); PMID 9099695
